# 2-Acetamido-4-(D-alanylamino)-2,4,6-trideoxy-D-mannopyranose + Phosphoenolpyruvate + H2O <=> 5-N-Acetyl-7-N-(D-alanyl)-legionaminic acid + Orthophosphate
KEGG reaction R12567

## Equation
2-Acetamido-4-(D-alanylamino)-2,4,6-trideoxy-D-mannopyranose + Phosphoenolpyruvate + H2O <=> 5-N-Acetyl-7-N-(D-alanyl)-legionaminic acid + Orthophosphate

## Compounds
  H2O (C00001, H2O)
  Orthophosphate (C00009, H3PO4)
  Phosphoenolpyruvate (C00074, C3H5O6P)
  2-Acetamido-4-(D-alanylamino)-2,4,6-trideoxy-D-mannopyranose (C22249, C11H21N3O5)
  5-N-Acetyl-7-N-(D-alanyl)-legionaminic acid (C22250, C14H25N3O8)

## Substrate-product pairs
  2-Acetamido-4-(D-alanylamino)-2,4,6-trideoxy-D-mannopyranose / 5-N-Acetyl-7-N-(D-alanyl)-legionaminic acid (RC00159)

## Pathways
  Biosynthesis of various nucleotide sugars (map00541)
  Metabolic pathways (map01100)
  Biosynthesis of nucleotide sugars (map01250)

## Modules
  CMP-Leg5Ac7Ala biosynthesis, UDP-GlcNAc => CMP-Leg5Ac7Ala (M01012)

## Enzymes
  (EC 2.5.1.-)

## Orthologs
  2-acetamido-4-(D-alanylamino)-2,4,6-trideoxy-D-mannopyranose transferase (lea4, K24306)

## Comment
  transferase

## References
  Li X et al. Structural and genetic characterization of the O-antigen of Escherichia coli O161 containing a derivative of a higher acidic diamino sugar, legionaminic acid. Carbohydr Res 345:1581-7 (2010) PMID:20510395
